TSPAN14: pathway-derived functional interactions
Reactome functional interaction network. Organism: Homo sapiens.

- TSPAN14 acts on [catalysis] APP.
- TSPAN14 is functionally linked, without direction, to [same complex, shared input] ADAM10.